A biochemical reaction

## Equation
GDP-mannose + Queuosine in tRNA(Asp) <=> GDP + O-4''-alpha-D-Mannosylqueuosine in tRNA(Asp)

## Compounds
GDP (C00035, C10H15N5O11P2)
GDP-mannose (C00096, C16H25N5O16P2)
Queuosine in tRNA(Asp) (C02905)
O-4''-alpha-D-Mannosylqueuosine in tRNA(Asp) (C22527, C23H34N5O15P(C5H8O6PR)n(C5H8O6PR)n)

## Substrate-product pairs
GDP / GDP-mannose (RC00005)
Queuosine in tRNA(Asp) / O-4''-alpha-D-Mannosylqueuosine in tRNA(Asp) (RC00049)

This reaction is GDP-alpha-D-mannose:queuosine in tRNA(Asp) O-4''-alpha-D-mannosyltransferase (configuration-retaining).
KEGG reaction R04082

## Enzymes
tRNA-queuosine alpha-mannosyltransferase (EC 2.4.1.110)

## Cross-references
RHEA: 12888
